Reaction class: C5a-C6a:S2a+*-*+O6a:C6a+O5a-C6a+O6a
KEGG reaction class RC00179 (atom-type changes at the reaction centre, the different atoms and the matched atoms)

## Substrate-product pairs
Oxalate / Oxalyl-CoA

## Reactions
ATP + Oxalate + CoA <=> AMP + Diphosphate + Oxalyl-CoA (R01558)
Succinyl-CoA + Oxalate <=> Succinate + Oxalyl-CoA (R01559)
Formyl-CoA + Oxalate <=> Formate + Oxalyl-CoA (R07290)
Acetyl-CoA + Oxalate <=> Acetate + Oxalyl-CoA (R10614)

## Pathways
Glyoxylate and dicarboxylate metabolism (rn00630)
Metabolic pathways (rn01100)

## Orthologs
formyl-CoA transferase [EC:2.8.3.16] (K07749)
oxalate---CoA ligase [EC:6.2.1.8] (K22133)
